Activation of PPARGC1A (PGC-1alpha) by phosphorylation

Organism: Homo sapiens
Source: Reactome R-HSA-2151209

The transcriptional coactivator PPARGC1A (PGC-1alpha), one of the master regulators of mitochondrial biogenesis, is activated by phosphorylation. Energy depletion causes a reduction in ATP and an increase in AMP which activates AMPK. AMPK in turn phosphorylates PPARGC1A. Likewise, p38 MAPK is activated by muscle contraction (possibly via calcium and CaMKII) and phosphorylates PPARGC1A. PPARGC1A does not bind DNA directly, but rather interacts with other transcription factors. Deacetylation of PPARGC1A by SIRT1 appears to follow phosphorylation however the role of deacetylation is unresolved (Canto et al. 2009, Gurd et al. 2011, Philp et al. 2011)
Evidence (PubMed): 21543634, 19262508, 21757760, 19276888, 20933024

Part of: Mitochondrial biogenesis

Steps (the source gives no order):

Step 1. p38 MAPK phosphorylates PPARGC1A
Reaction: 3 ATP + PPARGC1A -> 3 ADP + p-T263,S266,T299-PPARGC1A
Location: nucleoplasm
Enzyme or catalyst: phospho-p38 alpha/beta/gamma MAPK, protein serine/threonine kinase activity (EC 2.7.11.-)
As inferred from mouse, p38 MAPK phosphorylates PGC-1alpha (PPARGC1A). Because p38 MAPK is responsive to intracellular calcium, this reaction may couple exercise to mitochondrial biogenesis.
Phosphorylated p38 MAPK is found in the nucleus (Chan et al. 2004, http://www.cellsignal.com/products/4511.html, inferred from mouse in Blanco-Aparicio et al. 1999). p38 MAPK alpha, beta, and gamma (but not delta) are found in skeletal muscle (Jiang et al. 1997). PPARGC1A (PGC-1alpha) is predominantly nuclear (Knutti et al. 2001). As inferred from rat, PPARGC1A may translocate from the cytosol to the nucleus during activation (Wright et al. 2007).
Where:
  p-T263,S266,T299-PPARGC1A: with O-phospho-L-threonine at 263, O-phospho-L-serine at 266, O-phospho-L-threonine at 299
  phospho-p38 alpha/beta/gamma MAPK = any of p-MAPK11-1, p-T180,Y182-MAPK14, MAPK12
  p-MAPK11-1: with O-phospho-L-threonine at 180, O4'-phospho-L-tyrosine at 182
  p-T180,Y182-MAPK14: with O-phospho-L-threonine at 180, O4'-phospho-L-tyrosine at 182
Evidence (PubMed): 9374491, 10601328, 11481440, 19112161, 17099248, 21451146
Leads on, in another pathway, to: NRF1:p-PPARGC1A, NRF2 bind the TFB1M promoter (in Transcriptional activation of mitochondrial biogenesis); Expression of NRF1 (in Transcriptional activation of mitochondrial biogenesis); NRF1:p-PPARGC1A, NRF2 bind the TFB2M promoter (in Transcriptional activation of mitochondrial biogenesis); Expression of GABPA (NRF2 alpha subunit) (in Transcriptional activation of mitochondrial biogenesis)

Step 2. AMPK phosphorylates PPARGC1A
Reaction: 2 ATP + PPARGC1A -> 2 ADP + p-T178,S539-PPARGC1A
Location: nucleoplasm
Enzyme or catalyst: p-AMPK heterotrimer:AMP, AMP-activated protein kinase activity (EC 2.7.11.1)
As inferred from mouse, AMPK is activated by AMP and phosphorylates PGC-1alpha (PPARGC1A). It is hypothesized that this reaction connects energy depletion (low ATP, high AMP) to mitochondrial biogenesis (activation of PGC-1alpha).
Where:
  p-T178,S539-PPARGC1A: with O-phospho-L-threonine at 178, O-phospho-L-serine at 539
  p-AMPK heterotrimer:AMP = complex of AMP, p-AMPK heterotrimer
  p-AMPK heterotrimer = complex of AMPK gamma, p-T172-PRKAA2, AMPK beta
  AMPK gamma = any of PRKAG1, PRKAG2, PRKAG3
  p-T172-PRKAA2: with O-phospho-L-threonine at 172
  AMPK beta = any of PRKAB2, PRKAB1
Evidence (PubMed): 19112161, 21451146
Follows, from another pathway: Phosphorylated AMPK binds AMP (in Energy dependent regulation of mTOR by LKB1-AMPK)
Leads on, in another pathway, to: NRF1:p-PPARGC1A, NRF2 bind the TFB1M promoter (in Transcriptional activation of mitochondrial biogenesis); Expression of NRF1 (in Transcriptional activation of mitochondrial biogenesis); NRF1:p-PPARGC1A, NRF2 bind the TFB2M promoter (in Transcriptional activation of mitochondrial biogenesis); Expression of GABPA (NRF2 alpha subunit) (in Transcriptional activation of mitochondrial biogenesis)

Genes (10): MAPK11, MAPK12, MAPK14, PPARGC1A, PRKAA2, PRKAB1, PRKAB2, PRKAG1, PRKAG2, PRKAG3